F-box only protein 43 (gene FBXO43, UniProt Q4G163, HMDBP07682, locus 8q22.2); also called Endogenous meiotic inhibitor 2

Organism: Homo sapiens
General function: Involved in zinc ion binding
Specific function: Required to establish and maintain the arrest of oocytes at the second meiotic metaphase until fertilization. Probably acts by inhibiting the anaphase-promoting complex/cyclosome (APC/C) ubiquitin ligase. Probably recognizes and binds to some phosphorylated proteins and promotes their ubiquitination and degradation (Probable)
Domains: IBR (PF01485)

Associated metabolites
Calcium

Gene Ontology
Function: ion binding; zinc ion binding; transition metal ion binding; binding; metal ion binding; cation binding

References
PMID 16421571, PMID 15520277, PMID 15753281, PMID 16407128